The Chloroplast Trigalactosyldiacylglycerol-4 Porin (TGD4) Family. (TC 1.B.82)
============================================================

Transporter Classification Database family. Class 1: Channels/Pores; subclass 1.B: β-Barrel Porins. 3 transport systems.

1.B.82.1.1  TGD4 of 479 aas and 19 - 21 putative beta strands in a β-barrel structure (Wang et al. 2013) that may form a porin to transfer lipids from the ER across the outer chloroplast membrane. TGD5 (TC#8.A.86; 91 aas and 2 TMSs) may function to transfer lipids from the ER to TGD4, and then to the TGD123 ABC complex (TC# 3.A.1.27.1.2) in the inner envelope membrane for import into the chloroplast inner membrane or matrix (Fan et al. 2015).
Example: TGD4 of Arabidopsis thaliana (Mouse-ear cress)
Substrates: glycerolipid
Protein: TGD4 (Q9M903) - Protein TRIGALACTOSYLDIACYLGLYCEROL 4, chloroplastic - Arabidopsis thaliana (Mouse-ear cress) - Plastid / Single-pass membrane protein

1.B.82.1.2  TDG4 homologue
Example: TDG4 of Ostreococcus lucimarinus
Substrates: glycerolipid
Protein: OSTLU_24859 (A4S0M9) - Uncharacterized protein - Ostreococcus lucimarinus (strain CCE9901)

1.B.82.1.3  Uncharacterized protein of 701 aas.
Example: UP of Vitis vinifera (Grape)
Protein: A5C9I8 - Putative uncharacterized protein - Vitis vinifera (Grape) - 1 TMS